Organism: Shigella sonnei (strain Ss046)

Sub-pathway: 7,8-dihydroneopterin triphosphate from GTP
Step 1 of 1: GTP cyclohydrolase 1, gene folE (SSON_2209), UniProt Q3Z053, EC 3.5.4.16
  GTP + H2O = 7,8-dihydroneopterin 3'-triphosphate + formate + H(+) [RHEA:17473]
  Evidence for the pathway: by sequence model

Pathway: 7,8-dihydroneopterin triphosphate biosynthesis (cofactor biosynthesis) in Shigella sonnei (strain Ss046).
